MNXR106223: Resistance-Nodulation-Cell Division (RND)

Reaction: hydrogencarbonate (MNXM1094693) [side 1] + prostaglandin D2 (MNXM1105793) [side 2] + glutathione (MNXM490899) [side 1] = hydrogencarbonate (MNXM1094693) [side 2] + prostaglandin D2 (MNXM1105793) [side 1] + glutathione (MNXM490899) [side 2]
Mass and charge balanced. Transport between compartments.
EC numbers: 2.A.60.1.2

The same reaction in each source database:
- BiGG r2326 (Resistance-Nodulation-Cell Division (RND)): Reduced glutathione [extracellular] + Bicarbonate [extracellular] + Prostaglandin D2 [cytosol] = Reduced glutathione [cytosol] + Bicarbonate [cytosol] + Prostaglandin D2 [extracellular]
